Organism: Homo sapiens
Assembly: Heterooctamer

Components:
1. myo-inositol hexakisphosphate (CHEBI:17401), 1 copy
2. manganese(2+) (CHEBI:29035), 2 copies
3. PPP2R1A (Serine/threonine-protein phosphatase 2A 65 kDa regulatory subunit A alpha isoform, UniProt P30153), 1 copy
4. PPP2CA (Serine/threonine-protein phosphatase 2A catalytic subunit alpha isoform, UniProt P67775), 1 copy
5. STRN4 (Striatin-4, UniProt Q9NRL3), 4 copies
6. STRIP2 (Striatin-interacting protein 2, UniProt Q9ULQ0), 1 copy
7. MOB4 (MOB-like protein phocein, UniProt Q9Y3A3), 1 copy

EC: 3.1.3.16
Rhea reactions: RHEA:20629
Evidence: biological system reconstruction evidence based on paralogy evidence used in manual assertion (ECO:0005546)
References: PMID 33633399

Complex: STRIPAK complex, STRIP2-STRN4 variant
Complex Portal accession: CPX-8607
Also called: Striatin-interacting phosphatase and kinase complex

Multisubunit protein phosphatase complex which acts as a signaling hub to recruit multiple catalytic and regulatory binding partners Key negative regulator of the Hippo pathway that controls tissue homeostasis and suppresses tumorigenesis. Recruited to auto-activated STK3/4 (Q13188/Q13043) via the adaptor protein SLMAP (Q14BN4) to reverse T-loop phosphorylation of these Hippo kinases, limiting their activation through feedback inhibition. Inositol hexakisphosphate acts to sense the cellular phosphate balance and may regulate phosphatase activity by stabilizing STRIP2, enabling STRIPAK assembly.

Properties: Four striatin molecules form two parallel dimers via their coiled-coil domains, which then interact in an anti-parallel fashion through their N-terminal end to further assemble into a rod-like homotetramer. Each protomer associates with the other three protomers through hydrophobic interactions. STRIP2 forms the central hub of the STRIPAK core complex and interacts with PP2CA, striatin and MOB4. Only one out of four WD40 domains of the STRN4 tetramer appears to be involved in complex formation, the remaining three may be tethered to the STRIPAK core through long, flexible linkers, binding potential regulators and substrates to the catalytic core..

Gene Ontology: FAR/SIN/STRIPAK complex (GO:0090443); regulation of hippo signaling (GO:0035330); phosphoprotein phosphatase activity (GO:0004721)